Mst homo- and heterodimers
Hras helps hippo heterodimerize to evade tumor suppression. Daniela Araiza-Olivera, et al. Small GTPases. 2018;9(4):327-331. PMC5997136, F1

Mst homo- and heterodimers. In their homodimeric form, Mst1 and Mst2 are highly active and promote cell cycle delay, apoptosis, and tumor suppression. Mst1 and Mst2 can also heterodimerize with additional proteins, some of which containing SARAH domains (WW45, Rassf; SARAH domain indicated by extension from rectangle), and some which do not (c-Raf, Abl, Pdx1, and mTORC2 (via Rictor). In many cases, these heterodimers are inactive, and the Hippo pathway is suppressed. Mst heterodimers are inactivated due to a variety of mechanisms, including inhibitory phosphorylation of Mst kinase domain (Akt), phosphorylation-induced dissociation of Mst homodimers (mTORC2), importation of complexed phosphatases (c-Raf), absence of a kinase partner for transphosphorylation (Rassf, if bound to Mst prior to activation), and unknown mechanisms (Mst1/Mst2 heterodimers).
